Asparagine (cpd15142) in ModelSEED biochemistry

formula C4H8N2O3, charge 0, mass 132.0; SMILES NC(=O)CC([NH3+])C(=O)[O-]; InChIKey DCXYFEDJOCDNAF-UHFFFAOYSA-N

Synonyms: DL-Asparagine

KEGG C16438

Formed in:
- ATP + Glutamine + Aspartate => PPi + AMP + L-Glutamate + Asparagine (rxn33951, EC 6.3.5.4)
Consumed in:
- H+ [outside] + Asparagine [outside] <=> H+ [inside] + L-Asparagine [inside] (rxn11321)
- H2O + Asparagine => NH3 + Aspartate (rxn33950, EC 3.5.1.1)